Pathway figure: Cyclins and CKIs regulate cell motility
Paper: Cell cycle, cytoskeleton dynamics and beyond: the many functions of cyclins and CDK inhibitors. Nawal Bendris, et al. Cell Cycle. 2015 Jun 15;14(12):1786-1798. PMC4614797, Figure 5
Possible Mus musculus genes, matched automatically to the figure's text: Rhoa, Cdk1, Rhoc

Caption: Cyclins and CKIs regulate cell motility. (A) Cyclins and CKIs target RhoA-ROCK pathway: RhoA, stimulated by its GEF activates ROCK , that in return stimulates LIMK. Cyclins and CKI regulate the pathway at multiple levels. Phosphorylated cytoplasmic p27 interferes between RhoA and its GEF and also inhibit stathmin. Cyclin D1 represses ROCK and Thrombospondin gene transcription and when bound to p27, it interferes with RhoA activation. Furthermore, Cyclin D1 indirectly stabilizes p27 via the regulation of kinases involved in its degradation or its cytoplasmic localization. Cyclin A2, independently of CDKs binding and via direct interaction with RhoA and RhoC, regulates their activity. In contrast to p27, cyclin A2 stimulation RhoA GEFs. How cyclin A2 interferes with RhoC activation during EMT and whether it requires CDKs binding is still unclear. p21 and p57 target kinases downstream of RhoA. While cytoplasmic p21 directly inhibit ROCK activity, p57 sequesters LIMK in the nucleus, away from its substrates. (B) Cyclin B1-CDK1 is not only involved in phosphorylation of substrates involved in cell cycle progression, but also in the phosphorylation of a plethora of other targets including molecules intervening in cell motility.
